Neurodevelopmental disorder with macrocephaly
KEGG disease H02616
Category: Congenital malformation

Neurodevelopmental disorder with macrocephaly is a heterogeneous group of diseases. It has been reported that pathogenic variants in CHD3, CHD4, and GATAD2B are associated with this disease. They are components of the nucleosome remodeling and deacetylase (NuRD) complex. NuRD complex is a major regulator of gene expression involved in pluripotency, lineage commitment, and corticogenesis. In addition to macrocephaly and intellectual disability, CHD3 variants are associated with inguinal hernias and apraxia of speech; whereas CHD4 variants are associated with skeletal anomalies, deafness, and cardiac defects. GATAD2B-associated neurodevelopmental disorder (GAND) has phenotypic overlap with both of these disorders.

[Genes]
  (SNIBCPS) CHD3 (chromodomain helicase DNA binding protein 3)
  (SIHIWES) CHD4 (chromodomain helicase DNA binding protein 4)
  (GAND) GATAD2B (GATA zinc finger domain containing 2B)
  (MNDLFH) ZBTB7A (zinc finger and BTB domain containing 7A)

[Subgroups]
  Snijders Blok-Campeau syndrome (SNIBCPS)
  Sifrim-Hitz-Weiss syndrome (SIHIWES)
  GAND syndrome
  Macrocephaly, neurodevelopmental delay, lymphoid hyperplasia, and persistent fetal hemoglobin (MNDLFH)

[Classification]
  Human diseases in ICD-11 classification > 20 Developmental anomalies > LD90  Conditions with disorders of intellectual development as a relevant clinical feature

[Cross-references]
  ICD-11: LD90.Y
  OMIM: 615074 619769

[References]
  Pierson TM et al. The NuRD complex and macrocephaly associated neurodevelopmental disorders. Am J Med Genet C Semin Med Genet 181:548-556 (2019) doi:10.1002/ajmg.c.31752
  Snijders Blok L et al. CHD3 helicase domain mutations cause a neurodevelopmental syndrome with macrocephaly and impaired speech and language. Nat Commun 9:4619 (2018) PMID:30397230 [CHD3]
  Weiss K et al. De Novo Mutations in CHD4, an ATP-Dependent Chromatin Remodeler Gene, Cause an Intellectual Disability Syndrome with Distinctive Dysmorphisms. Am J Hum Genet 99:934-941 (2016) PMID:27616479 [CHD4]
  Shieh C et al. GATAD2B-associated neurodevelopmental disorder (GAND): clinical and molecular insights into a NuRD-related disorder. Genet Med 22:878-888 (2020) PMID:31949314 [GATAD2B]
  Ohishi A et al. De novo ZBTB7A variant in a patient with macrocephaly, intellectual disability, and sleep apnea: implications for the phenotypic development in 19p13.3  microdeletions. J Hum Genet 65:181-186 (2020) PMID:31645653 [MNDLFH]
